MNXR112374: R08883

Reaction: Rhizocticin B (MNXM732535) = phosphonoacetaldehyde (MNXM803)
Not balanced or not checked.
Compounds:
- Rhizocticin B (MNXM732535; chebi:81396), C16H31N6O7P, charge 0, SMILES CC(C)C(N)C(=O)N[C@@H](CCCNC(=N)N)C(=O)N[C@@H](/C=C\CP(=O)(O)O)C(=O)O
- phosphonoacetaldehyde (MNXM803; chebi:58383), C2H4O4P, charge -1, SMILES O=CCP(=O)([O-])O

The same reaction in each source database:
- KEGG R08883: Phosphonoacetaldehyde <=> Rhizocticin B
- ModelSEED rxn15838 (R08883): Phosphonoacetaldehyde = Rhizocticin B
